Guanine nucleotide-binding protein-like 3-like protein (gene GNL3L, UniProt Q3T0J9, BMDBP02198)

Organism: Bos taurus
Type: enzyme
General function: Involved in GTP binding
Specific function: Stabilizes TERF1 telomeric association by preventing TERF1 recruitment by PML. Stabilizes TERF1 protein by preventing its ubiquitination and hence proteasomal degradation. Does so by interfering with TERF1-binding to FBXO4 E3 ubiquitin-protein ligase. Required for cell proliferation. By stabilizing TRF1 protein during mitosis, promotes metaphase-to-anaphase transition. Stabilizes MDM2 protein by preventing its ubiquitination, and hence proteasomal degradation. By acting on MDM2, may affect TP53 activity. Required for normal processing of ribosomal pre-rRNA. Binds GTP (By similarity).

Associated metabolites:
Guanine